Pathway figure: Plausible mechanistic pathway for the synthesis of 1,4-dihydropyridines
Paper: A Microwave-Assisted Bismuth Nitrate-Catalyzed Unique Route Toward 1,4-Dihydropyridines. Debasish Bandyopadhyay, et al. Molecules. 2012 Mar;17(3):2643-2662. PMC6268638, SF2
